# Rv1255c regulon

Organism: Mycobacterium tuberculosis H37Rv
Source: CoryneRegNet 7

Activated targets (3):
- Rv0455c, hypothetical protein: site GACAAGGTTCATAGTCTGTCTC, experimental (Minch et al. 2015), PMID 25581030
Operon starting at Rv0762c
  - aldA (Rv0768), aldehyde dehydrogenase AldA: site ACAGCTCGTCGAGTTCGTC, experimental (Minch et al. 2015), PMID 25581030
- moeW (Rv2338c), molybdopterin biosynthesis protein MoeW: site GACACCGTGTTTGAATCGTCG, experimental (Minch et al. 2015), PMID 25581030

Repressed targets (6):
- Rv0634c, glyoxalase II: site AGAACCTACCTAGTCAGTCTC, experimental (Minch et al. 2015), PMID 25581030
- Rv0950c, hypothetical protein: experimental (Minch et al. 2015), PMID 25581030
Operon starting at Rv1255c
  - cyp130 (Rv1256c), cytochrome P450 Cyp130: site GACAGCACGTAGTAGTCGTA, experimental (Minch et al. 2015), PMID 25581030
- Rv2300c, metallo-hydrolase: experimental (Minch et al. 2015), PMID 25581030
- Rv2638, hypothetical protein: site GAGCTGGCCGTC, experimental (Minch et al. 2015), PMID 25581030
Operon starting at Rv3705A
  - Rv3706c, hypothetical protein: site GACAGCACCGTCTGGCCGTC and GACAGCACCGTCTGGCCGTC, experimental (Minch et al. 2015), PMID 25581030

Regulator gene: HTH-type transcriptional regulator
